# apo-salmochelin esterase
KEGG reaction R12473

Equation
Enterochelin + H2O <=> N-(2,3-Dihydroxybenzoyl)-L-serine trimer

Compounds
  H2O (C00001, H2O)
  Enterochelin (C05821, C30H27N3O15)
  N-(2,3-Dihydroxybenzoyl)-L-serine trimer (C22185, C30H29N3O16)

Enzymes
  apo-salmochelin esterase (EC 3.1.1.107)

Cross-references
  RHEA: 60387
